MNXR147666: flavonoid,NADPH:oxygen oxidoreductase (3'-hydroxylating)

Reaction: (S)-eriodictyol + NADP(+) + H2O = H(+) + O2 + (2S)-naringenin + NADPH
Mass and charge balanced.
Compounds:
- (S)-eriodictyol (MNXM1326; chebi:28412), C15H12O6, charge 0, SMILES O=C1C[C@@H](C2=CC(O)=C(O)C=C2)OC2=C1C(O)=CC(O)=C2
- NADP(+) (MNXM5; chebi:58349), C21H25N7O17P3, charge -3, SMILES NC(=O)C1=CC=C[N+]([C@@H]2O[C@H](COP(=O)([O-])OP(=O)([O-])OC[C@H]3O[C@@H](N4C=NC5=C4N=CN=C5N)[C@H](OP(=O)([O-])[O-])[C@@H]3O)[C@@H](O)[C@H]2O)=C1
- H2O (WATER; mnx:WATER), H2O, charge 0, SMILES [H]O[H]
- H(+) (MNXM1; mnx:PROTON), H, charge 1, SMILES [H+]
- O2 (MNXM735438; chebi:15379), O2, charge 0, SMILES O=O
- (2S)-naringenin (MNXM738152; chebi:17846), C15H12O5, charge 0, SMILES O=C1C[C@@H](C2=CC=C(O)C=C2)OC2=CC(O)=CC(O)=C12
- NADPH (MNXM738702; chebi:57783), C21H26N7O17P3, charge -4, SMILES NC(=O)C1=CN([C@@H]2O[C@H](COP(=O)([O-])OP(=O)([O-])OC[C@H]3O[C@@H](N4C=NC5=C4N=CN=C5N)[C@H](OP(=O)([O-])[O-])[C@@H]3O)[C@@H](O)[C@H]2O)C=CC1
EC numbers: 1.14.13.21 (Transferred entry: 1.14.14.82); 1.14.13.88 (Transferred entry: 1.14.14.81)

The same reaction in each source database:
- ModelSEED rxn01765 (flavonoid,NADPH:oxygen oxidoreductase (3'-hydroxylating); R02442; flavanone,NADPH:oxygen oxidoreductase; naringenin,NADPH:oxygen oxidoreductase (3'-hydroxylating)): NADPH + O2 + H+ + Naringenin = H2O + NADP + Eriodictyol
- ModelSEED rxn28346 (RXN-7652.r; flavanone,NADPH:oxygen oxidoreductase; flavonoid,NADPH:oxygen oxidoreductase (3'-hydroxylating); naringenin,NADPH:oxygen oxidoreductase (3'-hydroxylating)): NADPH + O2 + H+ + Naringenin = H2O + NADP + Eriodictyol
